Organism: Mus musculus
Source: miRTarBase
Content: experimentally tested microRNA to target interactions; genes are those of the organism named

Repressed targets with strong evidence (1):
- Olr1 (oxidized low density lipoprotein (lectin-like) receptor 1): Luciferase reporter assay, qRT-PCR, Western blotting; PMID 31949877

Weak evidence from HITS-CLIP聽, PMID 24038734 (2):
- Thbs1 (thrombospondin 1)
- Ankrd69 (ankyrin repeat domain 69)

microRNA: hsa-let-7d-5p
